MNXR121640: RXN-2883.c

Reaction: 5,10-methylenetetrahydromethanopterin + NAD(P) = NAD(P)H + 5,10-methenyl-5,6,7,8-tetrahydromethanopterin
Not balanced or not checked.
Compounds:
- 5,10-methylenetetrahydromethanopterin (MNXM1103747; chebi:57818), C31H42N6O16P, charge -3, SMILES C[C@@H]1NC2=C(C(=O)NC(N)=N2)N2CN(C3=CC=C(C[C@H](O)[C@H](O)[C@H](O)CO[C@H]4O[C@H](COP(=O)([O-])O[C@@H](CCC(=O)[O-])C(=O)[O-])[C@@H](O)[C@H]4O)C=C3)[C@H](C)[C@@H]12
- NAD(P) (MNXM137; metacycM:NAD-P-OR-NOP), C21H25N7O14P2*, charge -1, SMILES [*]O[C@@H]1[C@H](O)[C@@H](COP(=O)([O-])OP(=O)([O-])OC[C@H]2O[C@@H]([N+]3=CC=CC(C(N)=O)=C3)[C@H](O)[C@@H]2O)O[C@H]1N1C=NC2=C(N)N=CN=C21
- NAD(P)H (MNXM162231; metacycM:NADH-P-OR-NOP), C21H26N7O14P2*, charge -2, SMILES [*]O[C@@H]1[C@H](O)[C@@H](COP(=O)([O-])OP(=O)([O-])OC[C@H]2O[C@@H](N3C=CCC(C(N)=O)=C3)[C@H](O)[C@@H]2O)O[C@H]1N1C=NC2=C1N=CN=C2N
- 5,10-methenyl-5,6,7,8-tetrahydromethanopterin (MNXM740011; chebi:58337), C31H41N6O16P, charge -2, SMILES C[C@@H]1NC2=C(C(=O)NC(N)=N2)[N+]2=CN(C3=CC=C(C[C@H](O)[C@H](O)[C@H](O)CO[C@H]4O[C@H](COP(=O)([O-])O[C@@H](CCC(=O)[O-])C(=O)[O-])[C@@H](O)[C@H]4O)C=C3)[C@H](C)[C@@H]12
EC numbers: 1.5.1; 1.5.1.-

The same reaction in each source database:
- MetaCyc RXN-2883: 5,10-methylene-tetrahydromethanopterin + NAD(P)+ <=> 5,10-methenyltetrahydromethanopterin + NAD(P)H
- ModelSEED rxn23813 (RXN-2883.c): 5,10-Methylenetetrahydromethanopterin + NAD-P-OR-NOP = 5,10-Methenyltetrahydromethanopterin + NADH-P-OR-NOP
